Pathway: dTMP biosynthesis via salvage pathway
Organism: Shewanella sediminis (strain HAW-EB3)

Class: Pyrimidine metabolism

Sub-pathway: dTMP from thymine
Step 1 of 2: Thymidine phosphorylase, gene deoA (Ssed_3377), UniProt A8FYQ8, EC 2.4.2.4
  thymidine + phosphate = 2-deoxy-alpha-D-ribose 1-phosphate + thymine [RHEA:16037]
  Evidence for the pathway: by sequence model
